MNXR167975: reaction in the MetaNetX namespace

Reaction: sphing-4-enine + eicosanoate = N-eicosanoyl-sphing-4-enine + H2O
Mass and charge balanced.
Compounds:
- sphing-4-enine (MNXM1364421; chebi:57756), C18H38NO2, charge 1, SMILES CCCCCCCCCCCCC/C=C/[C@@H](O)[C@@H]([NH3+])CO
- eicosanoate (MNXM2976; chebi:32360), C20H39O2, charge -1, SMILES CCCCCCCCCCCCCCCCCCCC(=O)[O-]
- N-eicosanoyl-sphing-4-enine (MNXM46114; chebi:72962), C38H75NO3, charge 0, SMILES CCCCCCCCCCCCC/C=C/[C@@H](O)[C@H](CO)NC(=O)CCCCCCCCCCCCCCCCCCC
- H2O (WATER; mnx:WATER), H2O, charge 0, SMILES [H]O[H]

The same reaction in each source database:
- Rhea 41275: N-eicosanoyl-sphing-4-enine + H2O = eicosanoate + sphing-4-enine
